DNA topoisomerase 2-beta (gene TOP2B, UniProt Q02880, HMDBP02207, locus 3p24); also called DNA topoisomerase II, beta isozyme

Organism: Homo sapiens
Type: enzyme
EC: 5.6.2.2
Location: Nucleus; Cytoplasm; nucleolus
General function: Involved in sequence-specific DNA binding transcription factor activity
Specific function: Control of topological states of DNA by transient breakage and subsequent rejoining of DNA strands. Topoisomerase II makes double-strand breaks. Indirectly ivolved in vitamin D- coupled transcription regulation via its association with the WINAC complex, a chromatin-remodeling complex recruited by vitamin D receptor (VDR), which is required for the ligand-bound VDR- mediated transrepression of the CYP27B1 gene
Domains: HATPase_c (PF02518), DNA_gyraseB (PF00204), DNA_topoisoIV (PF00521), DTHCT (PF08070)

Pathways
Etoposide Action Pathway (SMP00442); Etoposide Metabolism Pathway (SMP00601)

Associated metabolites
Dexrazoxane (PMID 17139284, 17016423, 10592235); Daunorubicin (PMID 6380596, 1963303)

Gene Ontology
Component: organelle; membrane-bounded organelle; intracellular membrane-bounded organelle; nucleus; non-membrane-bounded organelle; intracellular non-membrane-bounded organelle; chromosome
Function: nucleic acid binding; purine nucleoside binding; binding; nucleoside binding; adenyl nucleotide binding; adenyl ribonucleotide binding; atp binding; dna topoisomerase activity; dna binding; dna topoisomerase (atp-hydrolyzing) activity
Process: metabolic process; dna topological change; macromolecule metabolic process; cellular macromolecule metabolic process; dna metabolic process

References
PMID 19608861, PMID 18669648, PMID 19690332, PMID 15302935, PMID 17081983, PMID 17924679, PMID 19413330, PMID 17525332, PMID 17487921, PMID 18220336, PMID 16565220, PMID 19367720, PMID 1333583, PMID 8383537, PMID 2556712, PMID 10095062, PMID 2163884, PMID 9168988, PMID 8396237, PMID 12821127, PMID 12837248